MNXR108513: acetyl-CoA:D-amino-acid N-acetyltransferase

Reaction: acetyl-CoA + D-phenylalanine = H(+) + CoA + N-acetyl-D-phenylalanine
Mass and charge balanced.
Compounds:
- acetyl-CoA (MNXM1104266; chebi:57288), C23H34N7O17P3S, charge -4, SMILES CC(=O)SCCNC(=O)CCNC(=O)[C@H](O)C(C)(C)COP(=O)([O-])OP(=O)([O-])OC[C@H]1O[C@@H](N2C=NC3=C2N=CN=C3N)[C@H](O)[C@@H]1OP(=O)([O-])[O-]
- D-phenylalanine (MNXM2365; chebi:57981), C9H11NO2, charge 0, SMILES [NH3+][C@H](CC1=CC=CC=C1)C(=O)[O-]
- H(+) (MNXM1; mnx:PROTON), H, charge 1, SMILES [H+]
- CoA (MNXM727276; chebi:57287), C21H32N7O16P3S, charge -4, SMILES CC(C)(COP(=O)([O-])OP(=O)([O-])OC[C@H]1O[C@@H](N2C=NC3=C2N=CN=C3N)[C@H](O)[C@@H]1OP(=O)([O-])[O-])[C@@H](O)C(=O)NCCC(=O)NCCS
- N-acetyl-D-phenylalanine (MNXM8908; chebi:143878), C11H12NO3, charge -1, SMILES CC(=O)N[C@H](CC1=CC=CC=C1)C(=O)[O-]
EC numbers: 2.3.1.36 (D-amino-acid N-acetyltransferase)

The same reaction in each source database:
- KEGG R03903 (acetyl-CoA:D-amino-acid N-acetyltransferase): Acetyl-CoA + D-Phenylalanine <=> CoA + N-Acetyl-D-phenylalanine
- ModelSEED rxn02754 (Acetyl-CoA:D-amino-acid N-acetyltransferase; R03903): Acetyl-CoA + D-Phenylalanine = CoA + H+ + N-Acetyl-D-phenylalanine
